A KEGG reference pathway (all organisms)

[Interactions and regulation]
- Retinoate/9-cis-Retinoic acid has lost its interaction with the complex of RXRA/RXRB/RXRG + RARB.
- BCL2 inhibits BAX.
- TP53 has lost its interaction with CDKN1A, GADD45, BAX, BAK, DDB2 and POLK.
- CYC has lost its interaction with CASP9.
- CASP9 has lost its interaction with CASP3.
- APAF1 has lost its interaction with CASP9.
- transcription factor E2F1/transcription factor E2F2/transcription factor E2F3 dissociates from RB1.
- The complex of MAX + MYC induces expression of the complex of CDK4/CDK6 + CCND1 and CKS1.
- The complex of MAX + MYC inhibits ZBTB17.
- ZBTB17 induces expression of CDKN2B.
- CDKN2B inhibits the complex of CDK4/CDK6 + CCND1.
- The complex of CDK4/CDK6 + CCND1 phosphorylates RB1.
- CKS1 activates SKP2.
- SKP2 inhibits CDKN1B.
- CDKN1B inhibits the complex of CCNE + CDK2.
- The complex of CCNE + CDK2 phosphorylates RB1.
- LAMC1 group (LAMC1, LAMB1, LAMA1_2, FN1, COL4A, LAMA3_5, LAMA4, LAMB2, LAMB3, LAMB4, LAMC2, LAMC3) activates the complex of ITGB1 + ITGA2B group (ITGA2B, ITGA2, ITGA3, ITGA6, ITGAV).
- The complex of ITGB1 + ITGA2B group activates PTK2.
- PTK2 activates PIK3CA_B_D/PIK3R1_2_3.
- PIK3CA_B_D/PIK3R1_2_3 is linked to AKT via Phosphatidylinositol-3,4,5-trisphosphate.
- AKT activates IKBKA/IKBKB/IKBKG by phosphorylation.
- IKBKA/IKBKB/IKBKG phosphorylates NFKBIA.
- NFKBIA dissociates from NFKB1/RELA.
- NFKB1/RELA induces expression of CCND1, BIRC2_3/XIAP/BIRC7_8, BCL2L1, TRAF1 group (TRAF1, TRAF2, TRAF3, TRAF6, TRAF4, TRAF5), PTGS2 and NOS2.
- PTEN has lost its interaction with Phosphatidylinositol-3,4,5-trisphosphate.

[Orthologs on the map]
- phosphatidylinositol-4,5-bisphosphate 3-kinase catalytic subunit alpha/beta/delta (PIK3CA_B_D, K00922) [EC 2.7.1.153]: human PIK3CA, PIK3CB, PIK3CD, PIK3CG
- phosphatidylinositol-3,4,5-trisphosphate 3-phosphatase and dual-specificity protein phosphatase PTEN (PTEN, K01110) [EC 3.1.3.16, 3.1.3.48, 3.1.3.67]: human PTEN; budding yeast TEP1
- bis(5'-adenosyl)-triphosphatase (FHIT, K01522) [EC 3.6.1.29]: human FHIT; budding yeast HNT2
- apoptotic protease-activating factor (APAF1, K02084): human APAF1
- cyclin-dependent kinase 4 (CDK4, K02089) [EC 2.7.11.22]: human CDK4
- cyclin-dependent kinase 6 (CDK6, K02091) [EC 2.7.11.22]: human CDK6
- apoptosis regulator BAX (BAX, K02159): human BAX
- apoptosis regulator Bcl-2 (BCL2, K02161): human BCL2
- caspase 3 (CASP3, K02187) [EC 3.4.22.56]: human CASP3
- cyclin-dependent kinase 2 (CDK2, K02206) [EC 2.7.11.22]: human CDK2
- cyclin-dependent kinase regulatory subunit CKS1 (CKS1, K02219): human CKS1B, CKS2; budding yeast CKS1
- nuclear factor NF-kappa-B p105 subunit (NFKB1, K02580): human NFKB1
- phosphoinositide-3-kinase regulatory subunit alpha/beta/delta (PIK3R1_2_3, K02649): human P3R3URF-PIK3R3, PIK3R5, PIK3R1, PIK3R2, PIK3R3
- TNF receptor-associated factor 1 (TRAF1, K03172): human TRAF1
- TNF receptor-associated factor 2 (TRAF2, K03173) [EC 2.3.2.27]: human TRAF2
- TNF receptor-associated factor 3 (TRAF3, K03174): human TRAF3
- TNF receptor-associated factor 6 (TRAF6, K03175) [EC 2.3.2.27]: human TRAF6
- DNA polymerase kappa (POLK, K03511) [EC 2.7.7.7]: human POLK
- F-box and leucine-rich repeat protein 1 (S-phase kinase-associated protein 2) (SKP2, FBXL1, K03875): human SKP2
- Myc proto-oncogene protein (MYC, K04377): human MYC
- caspase 9 (CASP9, K04399) [EC 3.4.22.62]: human CASP9
- growth arrest and DNA-damage-inducible protein (GADD45, K04402): human GADD45G, GADD45A, GADD45B
- tumor protein p53 (TP53, P53, K04451): human TP53
- Max protein (MAX, K04453): human MAX
- RAC serine/threonine-protein kinase (AKT, K04456) [EC 2.7.11.1]: human AKT3, AKT1, AKT2
- inhibitor of nuclear factor kappa-B kinase subunit alpha (IKBKA, IKKA, K04467) [EC 2.7.11.10]: human CHUK
- G1/S-specific cyclin-D1 (CCND1, K04503): human CCND1
- Bcl-2-like 1 (apoptosis regulator Bcl-X) (BCL2L1, bcl-xL, K04570): human BCL2L1
- cyclin-dependent kinase inhibitor 2B (CDKN2B, P15, K04685): human CDKN2B
- E3 ubiquitin-protein ligase XIAP (XIAP, BIRC4, K04725) [EC 2.3.2.27]: human XIAP
- NF-kappa-B inhibitor alpha (NFKBIA, K04734): human NFKBIA
- transcription factor p65 (RELA, K04735): human RELA
- laminin, gamma 1 (LAMC1, K05635): human LAMC1
- laminin, beta 1 (LAMB1, K05636): human LAMB1
- laminin, alpha 1/2 (LAMA1_2, K05637): human LAMA1, LAMA2
- fibronectin 1 (FN1, K05717): human FN1
- integrin beta 1 (ITGB1, CD29, K05719): human ITGB1
- focal adhesion kinase 1 (PTK2, FAK, K05725) [EC 2.7.10.2]: human PTK2
- collagen type IV alpha (COL4A, K06237): human COL4A1, COL4A2, COL4A3, COL4A4, COL4A5, COL4A6
- laminin, alpha 3/5 (LAMA3_5, K06240): human LAMA3, LAMA5
- laminin, alpha 4 (LAMA4, K06241): human LAMA4
- laminin, beta 2 (LAMB2, K06243): human LAMB2
- laminin, beta 3 (LAMB3, K06244): human LAMB3
- laminin, beta 4 (LAMB4, K06245): human LAMB4
- laminin, gamma 2 (LAMC2, K06246): human LAMC2
- laminin, gamma 3 (LAMC3, K06247): human LAMC3
- integrin alpha 2B (ITGA2B, CD41, K06476): human ITGA2B
- integrin alpha 2 (ITGA2, CD49b, K06481): human ITGA2
- integrin alpha 3 (ITGA3, CD49c, K06482): human ITGA3
- integrin alpha 6 (ITGA6, CD49f, K06485): human ITGA6
- integrin alpha V (ITGAV, CD51, K06487): human ITGAV
- retinoblastoma-associated protein (RB1, K06618): human RB1
- transcription factor E2F3 (K06620): human E2F1, E2F3
- cyclin-dependent kinase inhibitor 1B (CDKN1B, P27, K06624): human CDKN1B
- cyclin-dependent kinase inhibitor 1A (CDKN1A, P21, K06625): human CDKN1A
- G1/S-specific cyclin-E1 (CCNE, K06626): human CCNE1, CCNE2
- inhibitor of nuclear factor kappa-B kinase subunit beta (IKBKB, IKKB, K07209) [EC 2.7.11.10]: human IKBKB
- inhibitor of nuclear factor kappa-B kinase subunit gamma (IKBKG, IKKG, K07210): human IKBKG
- retinoid X receptor alpha (RXRA, NR2B1, K08524): human RXRA
- retinoid X receptor beta (RXRB, NR2B2, K08525): human RXRB
- retinoid X receptor gamma (RXRG, NR2B3, K08526): human RXRG
- retinoic acid receptor beta (RARB, NR1B2, K08528): human RARB
- cytochrome c (CYC, K08738): human CYCS; budding yeast CYC7, CYC1
- transcription factor E2F2 (K09389): human E2F2
- TNF receptor-associated factor 4 (TRAF4, K09848): human TRAF4
- TNF receptor-associated factor 5 (TRAF5, K09849): human TRAF5
- DNA damage-binding protein 2 (DDB2, K10140): human DDB2
- zinc finger and BTB domain-containing protein 17 (ZBTB17, MIZ1, K10500): human ZBTB17
- prostaglandin-endoperoxide synthase 2 (PTGS2, COX2, K11987) [EC 1.14.99.1]: human PTGS2
- nitric-oxide synthase, inducible (NOS2, K13241) [EC 1.14.13.39]: human NOS2
- Bcl-2 homologous antagonist/killer (BAK, BAK1, K14021): human BAK1
- baculoviral IAP repeat-containing protein 2/3 (BIRC2_3, K16060): human BIRC2, BIRC3
- baculoviral IAP repeat-containing protein 7/8 (BIRC7_8, K16061): human BIRC8, BIRC7
- transcription factor E2F1 (K17454): human E2F1

[Compounds]
- Retinoate (C00777)
- Phosphatidylinositol-3,4,5-trisphosphate (C05981)
- 9-cis-Retinoic acid (C15493)

The pathway described above: Small cell lung cancer
KEGG reference pathway map05222
Class: Human Diseases > Cancer: specific types

Lung cancer is a leading cause of cancer death among men and women in industrialized countries. Small cell lung carcinoma (SCLC) is a highly aggressive neoplasm, which accounts for approximately 25% of all lung cancer cases. Molecular mechanisms altered in SCLC include induced expression of oncogene, MYC, and loss of tumorsuppressor genes, such as p53, PTEN, RB, and FHIT. The overexpression of MYC proteins in SCLC is largely a result of gene amplification. Such overexpression leads to more rapid proliferation and loss of terminal differentiation. Mutation or deletion of p53 or PTEN can lead to more rapid proliferation and reduced apoptosis. The retinoblastoma gene RB1 encodes a nuclear phosphoprotein that helps to regulate cell-cycle progression. The fragile histidine triad gene FHIT encodes the enzyme diadenosine triphosphate hydrolase, which is thought to have an indirect role in proapoptosis and cell-cycle control.

[Network elements (human)]
- Deleted PTEN to PI3K signaling pathway (N00051)
- Mutation-inactivated PTEN to PI3K signaling pathway (N00052)
- Loss of RB1 to cell cycle G1/S (N00074)
- Mutation-inactivated RB1 to cell cycle G1/S (N00075)
- Amplified MYC to p15-cell cycle G1/S (N00088)
- Amplified MYC to cell cycle G1/S (N00089)
- Amplified MYC to p27-cell cycle G1/S (N00092)
- BCL2-overexpression to intrinsic apoptotic pathway (N00100)
- Mutation-inactivated TP53 to transcription (N00115)

[Diseases]
- Small cell lung cancer (H00013)

[Related pathways]
- Cell cycle (map04110)
- p53 signaling pathway (map04115)
- PI3K-Akt signaling pathway (map04151)
- Apoptosis (map04210)
- Focal adhesion (map04510)
- ECM-receptor interaction (map04512)

[References]
- Osada H and Takahashi T. Genetic alterations of multiple tumor suppressors and oncogenes in the carcinogenesis and progression of lung cancer. Oncogene 21:7421-34 (2002) doi:10.1038/sj.onc.1205802
- Yokota J et al. Genetic alterations responsible for metastatic phenotypes of lung cancer cells. Clin Exp Metastasis 20:189-93 (2003) doi:10.1023/a:1022978932215
- Sanchez-Cespedes M. Dissecting the genetic alterations involved in lung carcinogenesis. Lung Cancer 40:111-21 (2003) doi:10.1016/S0169-5002(03)00033-3
- Mitsuuchi Y and Testa JR. Cytogenetics and molecular genetics of lung cancer. Am J Med Genet 115:183-8 (2002) doi:10.1002/ajmg.10692
- Kaye FJ. Molecular biology of lung cancer. Lung Cancer 34 Suppl 2:S35-41 (2001) doi:10.1016/S0169-5002(01)00342-7
- Panani AD and Roussos C. Cytogenetic and molecular aspects of lung cancer. Cancer Lett 239:1-9 (2006) doi:10.1016/j.canlet.2005.06.030
- Altucci L and Gronemeyer H. The promise of retinoids to fight against cancer. Nat Rev Cancer 1:181-93 (2001) doi:10.1038/35106036
- Virmani AK et al. Promoter methylation and silencing of the retinoic acid receptor-beta gene in lung carcinomas. J Natl Cancer Inst 92:1303-7 (2000) doi:10.1093/jnci/92.16.1303
- Sartorius UA and Krammer PH. Upregulation of Bcl-2 is involved in the mediation of chemotherapy resistance in human small cell lung cancer cell lines. Int J Cancer 97:584-92 (2002) doi:10.1002/ijc.10096
- Adhikary S and Eilers M. Transcriptional regulation and transformation by Myc proteins. Nat Rev Mol Cell Biol 6:635-45 (2005) doi:10.1038/nrm1703
- Spruck C et al. A CDK-independent function of mammalian Cks1: targeting of SCF(Skp2) to the CDK inhibitor p27Kip1. Mol Cell 7:639-50 (2001) doi:10.1016/S1097-2765(01)00210-6
- Buttery RC et al. Small cell lung cancer: the importance of the extracellular matrix. Int J Biochem Cell Biol 36:1154-60 (2004) doi:10.1016/S1357-2725(03)00261-9
- Yamada KM and Araki M. Tumor suppressor PTEN: modulator of cell signaling, growth, migration and apoptosis. J Cell Sci 114:2375-82 (2001)
- Rintoul RC and Sethi T. The role of extracellular matrix in small-cell lung cancer. Lancet Oncol 2:437-42 (2001) doi:10.1016/S1470-2045(00)00421-6
- Ekedahl J et al. Expression of inhibitor of apoptosis proteins in small- and non-small-cell lung carcinoma cells. Exp Cell Res 279:277-90 (2002) doi:10.1006/excr.2002.5608
- Shivapurkar N et al. Apoptosis and lung cancer: a review. J Cell Biochem 88:885-98 (2003) doi:10.1002/jcb.10440
- Weyhenmeyer B et al. Targeting the anti-apoptotic Bcl-2 family members for the treatment of cancer. Exp Oncol 34:192-9 (2012)
- PubMed ids linked to this entry: 10944551, 11463388, 11559746, 11720739, 11807782, 11902573, 11905738, 12243753, 12379883, 12407699, 12616528, 12711111, 12741677, 15109562, 16064138, 16112428, 23070004
